NET1 (Homo sapiens): relations recorded in Comparative Toxicogenomics Database
This database curates links between chemicals and genes. Its gene-to-gene pairs are inferred by rule, often only because both genes are linked to the same chemical, so the cited papers may not show a direct effect.

NET1 has its expression controlled by INS [PMID 28628672]; TGFB1 [PMID 30165855].
NET1 is affected by 17beta-estradiol [PMID 30165855]; 2,3,7,8-tetrachlorodibenzodioxine [PMID 19933214, 20106945, 21215274, 21632981, 28922406]; 2-palmitoylglycerol [PMID 37199045]; 3-isobutyl-1-methyl-7H-xanthine [PMID 28628672]; 4,4'-sulfonyldiphenol [PMID 28628672]; aflatoxin B1 [PMID 22100608, 27153756]; all-trans-retinoic acid [PMID 16249480, 21934132, 33167477]; benzo[a]pyrene [PMID 19770486, 20106945, 21632981, 27901495]; benzo[a]pyrene diol epoxide I [PMID 20382639]; bisphenol A [PMID 30903817]; cadmium atom [PMID 23369406]; calcitriol [PMID 16002434]; chloropicrin [PMID 26352163]; copper(II) sulfate [PMID 19549813]; cyclosporin A [PMID 20106945, 21632981, 25562108]; dexamethasone [PMID 28628672]; diazinon [PMID 22964155]; diethylstilbestrol [PMID 36621641]; disodium selenite [PMID 18175754]; doxorubicin [PMID 29803840]; hydralazine [PMID 17183730]; indometacin [PMID 16984733, 28628672]; ketoconazole [PMID 36621641]; leflunomide [PMID 28988120]; menadione [PMID 20044591].
NET1 is affected by nickel sulfate [PMID 16780908]; paracetamol [PMID 22230336, 29067470, 33387578]; perfluorooctane-1-sulfonic acid [PMID 27153767]; piroxicam [PMID 21858171]; quercetin [PMID 21632981]; sunitinib [PMID 31533062]; temozolomide [PMID 31758290]; valproic acid [PMID 17183730, 17963808, 23179753, 24896083, 25979313, 29154799].